Reaction: NAD+ + D-Fucose <-> NADH + H+ + D-Fucono-1,4-lactone (SABIO-RK)

Pseudomonas reinekei: aldose 1-dehydrogenase (EC 1.1.1.121). Source: D-Fucose metabolism in a pseudomonad. I. Oxidation of D-fucose to D-fucono- -lactone by a D-aldohexose dehydrogenase (PMID 4335867).
  - D-Fucose + NAD+ => D-Fucono-1,4-lactone + NADH; rate law Michaelis-Menten; pH 8.1, 25 °C; Km(D-Fucose) 0.0058 M, concentration(NAD+) 0.002 M, concentration(D-Fucose) 0.002 to 0.008 M